Possible Homo sapiens genes, matched automatically to the figure's text: SYK, CARD9, IL16, MTOR, TH, CD4
Possible Mus musculus genes, matched automatically to the figure's text: fa, Syk, Card9, Il16, Mtor, Th, Cd4

Caption: Molecular events characteristic of interactions of fungi with mucosal surfaces. Fungi including C. albicans colonize healthy human skin and other mucosal surfaces in yeast form. In healthy individuals, yeast colonization does not induce epithelial damage or an intense cytokine response. During infection or dysbiosis in the context of diseases, yeast transform into hyphal form, gaining access to underlying host tissues (albeit hyphal transition does not occur in certain species including C. glabrata). Fungal components such as mannans, mannoproteins, β-glucans, and chitin are sensed by innate antigen-presenting cells through pattern-recognition receptors (PRRs) on their surface. Dectin-1 activation and the phosphorylation of the receptor at the cytoplasmic domain leads to the activation of spleen tyrosine kinase (Syk). Upon activation, a series of events leads to the assembly of a complex that activates the NF-kB pathway. NF-kB activation results in the release of pro-inflammatory cytokines and reactive oxygen species (ROS) triggering phagocytosis. These events also lead to inflammasome activation, triggering IL-1β and IL-18 production that further prime the innate immune activation. Some of the cytokines modulate PI3K/AKT and glycolytic pathways, instructing T-helper (Th)1, Th17, and regulatory T-cell (Treg) polarization and their functions. Th17 cells additionally promote the production of innate anti-microbial proteins. For example, pro-inflammatory cytokines secreted by macrophages induce a Th17 response releasing IL-22, which stimulates defensin secretion by epithelial cells. Besides the activation of the immune system, direct production of acetaldehyde resulting from Candida metabolism inhibits the expression of glucose transporter1 (GLUT1) and hypoxia-inducible factor-1α (HIF-1α), which subsequently may also control Th and Treg homeostasis. Thus, fungal dysbiosis modulates local immune milieu and alters Th functions, which significantly switches the balance between health and disease states.
Paper: Fungal Colonization and Infections—Interactions with Other Human Diseases. Shanmuga S. Mahalingam, et al. Pathogens. 2022 Feb;11(2):212. PMC8875122, F1
Pathway figure: Fungal Colonization and Infections—Interactions with Other Human Diseases
